Pathway: dTTP biosynthesis
Organism: Rhizobium johnstonii (strain DSM 114642 / LMG 32736 / 3841) (Rhizobium leguminosarum bv. viciae)

Class: Pyrimidine metabolism

Member: Thymidylate synthase, gene thyA (RL3256), UniProt Q1ME82, EC 2.1.1.45
  dUMP + (6R)-5,10-methylene-5,6,7,8-tetrahydrofolate = 7,8-dihydrofolate + dTMP [RHEA:12104]
  Location: Cytoplasm
  Function: Catalyzes the reductive methylation of 2'-deoxyuridine-5'-monophosphate (dUMP) to 2'-deoxythymidine-5'-monophosphate (dTMP) while utilizing 5,10-methylenetetrahydrofolate (mTHF) as the methyl donor and reductant in the reaction, yielding dihydrofolate (DHF) as a by-product. This enzymatic reaction provides an intracellular de novo source of dTMP, an essential precursor for DNA biosynthesis.
  Evidence for the pathway: by sequence model
